Organism: Bacillus subtilis 168
Source: SubtiWiki

Genes in order:
1. menF (BSU_30830): menaquinone-specific isochorismate synthase
2. menD (BSU_30820): 2-succinyl-6-hydroxy-2,4-cyclohexadiene-1-carboxylate synthase / 2-oxoglutarate decarboxylase
3. ytxM (BSU_30810): unknown
4. menB (BSU_30800): naphthoate synthase
5. menE (BSU_30790): o-succinylbenzoate-CoA ligase
6. menC (BSU_30780): O-succinylbenzoate synthase

Sigma factor: sigA

Operon: menF to menC operon
